MNXR174577: Mg2+-ATPase

Reaction: H(+) (MNXM1) [side 1] + ADP (MNXM40333) [side 1] + 1,2-di-(9Z-octadecenoyl)-sn-glycero-3-phosphoethanolamine (MNXM737425) [side 2] + phosphate (MNXM9) [side 1] = ATP (MNXM3) [side 1] + 1,2-di-(9Z-octadecenoyl)-sn-glycero-3-phosphoethanolamine (MNXM737425) [side 1] + H2O (WATER) [side 1]
Mass and charge balanced. Transport between compartments.
Compounds:
- H(+) (MNXM1; mnx:PROTON), H, charge 1, SMILES [H+]
- ADP (MNXM40333; chebi:456216), C10H12N5O10P2, charge -3, SMILES NC1=NC=NC2=C1N=CN2[C@@H]1O[C@H](COP(=O)([O-])OP(=O)([O-])[O-])[C@@H](O)[C@H]1O
- 1,2-di-(9Z-octadecenoyl)-sn-glycero-3-phosphoethanolamine (MNXM737425; chebi:74986), C41H78NO8P, charge 0, SMILES CCCCCCCC/C=C\CCCCCCCC(=O)OC[C@H](COP(=O)([O-])OCC[NH3+])OC(=O)CCCCCCC/C=C\CCCCCCCC
- phosphate (MNXM9; chebi:43474), HO4P, charge -2, SMILES [H]OP(=O)([O-])[O-]
- ATP (MNXM3; chebi:30616), C10H12N5O13P3, charge -4, SMILES NC1=NC=NC2=C1N=CN2[C@@H]1O[C@H](COP(=O)([O-])OP(=O)([O-])OP(=O)([O-])[O-])[C@@H](O)[C@H]1O
- H2O (WATER; mnx:WATER), H2O, charge 0, SMILES [H]O[H]
EC numbers: 3.6.3.1 (Transferred entry: 7.6.2.1)

The same reaction in each source database:
- ModelSEED rxn18250 (Mg2+-ATPase; 3.6.3.1-RXN.ce.metaexp.CPD-8291_CPD-8291; ATP phosphohydrolase (phospholipid-flipping); aminophospholipid-transporting ATPase; flippase; phospholipid-translocating ATPase): H2O [inside] + ATP [inside] + 1,2-(9Z-octadecenoyl)-sn-glycero-3-phosphoethanolamine [inside] = ADP [inside] + Phosphate [inside] + H+ [inside] + 1,2-(9Z-octadecenoyl)-sn-glycero-3-phosphoethanolamine [outside]
